CEP250 (centrosomal protein 250kDa)
Signalling relations curated in SPIKE. Organism: Homo sapiens.

- Upstream: NEK2 activates (+) CEP250 by phosphorylation [Mayor 2002, PMID 12140259]
- Interacts with: ATF7IP (Y2H) [PMID 15231748]; SASS6 [PMID 15665853]; PLEKHA5 (Y2H) [PMID 20936779]; PSMD6 (Y2H) [PMID 17145710, 17353931]